MNXR147566: ketosteroid,NADPH:oxygen oxidoreductase (20-hydroxylating, ester-producing/20-hydroxylating, side-chain cleaving/17-hydroxylating, lactonizing)

Reaction: H(+) (MNXM1) + progesterone (MNXM730474) + O2 (MNXM735438) + NADPH (MNXM738702) = NADP(+) (MNXM5) + testosterone acetate (MNXM732788) + H2O (WATER)
Mass and charge balanced.
Compounds:
- H(+) (MNXM1; mnx:PROTON), H, charge 1, SMILES [H+]
- progesterone (MNXM730474; chebi:17026), C21H30O2, charge 0, SMILES CC(=O)[C@H]1CC[C@H]2[C@@H]3CCC4=CC(=O)CC[C@]4(C)[C@H]3CC[C@]12C
- O2 (MNXM735438; chebi:15379), O2, charge 0, SMILES O=O
- NADPH (MNXM738702; chebi:57783), C21H26N7O17P3, charge -4, SMILES NC(=O)C1=CN([C@@H]2O[C@H](COP(=O)([O-])OP(=O)([O-])OC[C@H]3O[C@@H](N4C=NC5=C4N=CN=C5N)[C@H](OP(=O)([O-])[O-])[C@@H]3O)[C@@H](O)[C@H]2O)C=CC1
- NADP(+) (MNXM5; chebi:58349), C21H25N7O17P3, charge -3, SMILES NC(=O)C1=CC=C[N+]([C@@H]2O[C@H](COP(=O)([O-])OP(=O)([O-])OC[C@H]3O[C@@H](N4C=NC5=C4N=CN=C5N)[C@H](OP(=O)([O-])[O-])[C@@H]3O)[C@@H](O)[C@H]2O)=C1
- testosterone acetate (MNXM732788; chebi:16524), C21H30O3, charge 0, SMILES CC(=O)O[C@H]1CC[C@H]2[C@@H]3CCC4=CC(=O)CC[C@]4(C)[C@H]3CC[C@]12C
- H2O (WATER; mnx:WATER), H2O, charge 0, SMILES [H]O[H]
EC numbers: 1.14.13.54 (ketosteroid monooxygenase)

The same reaction in each source database:
- KEGG R02210 (ketosteroid,NADPH:oxygen oxidoreductase (20-hydroxylating, ester-producing/20-hydroxylating, side-chain cleaving/17-hydroxylating, lactonizing)): Progesterone + Oxygen + NADPH + H+ <=> Testosterone acetate + NADP+ + H2O
- MetaCyc RXN-7817: progesterone + NADPH + H+ + dioxygen => testosterone acetate + NADP+ + H2O
- Rhea 11700: progesterone + NADPH + O2 + H(+) = testosterone acetate + NADP(+) + H2O
- SABIO-RK 2182: H+ + NADPH + O2 + Progesterone = H2O + NADP+ + Testosterone acetate
- ModelSEED rxn01585 (Ketosteroid,NADPH:oxygen oxidoreductase (20-hydroxylating, ester-producing/20-hydroxylating, side-chain cleaving/17-hydroxylating, lactonizing); 17alpha-hydroxyprogesterone, NADPH2:oxygen oxidoreductase (20-hydroxylating, side-chain cleaving); Ketosteroid,NADPH:oxygen oxidoreductase (20-hydroxylating,; R02210; androstenedione, NADPH2:oxygen oxidoreductase (17-hydroxylating, lactonizing); cleaving/17-hydroxylating, lactonizing); ester-producing/20-hydroxylating, side-chain; ketosteroid monooxygenase; ketosteroid,NADPH:oxygen oxidoreductase (20-hydroxylating, ester-producing/20-hydroxylating, side-chain cleaving/17-hydroxylating, lactonizing); progesterone, NADPH2:oxygen oxidoreductase (20-hydroxylating, ester-producing); steroid-ketone monooxygenase): NADPH + O2 + H+ + Progesterone = H2O + NADP + Testosterone acetate
